ATP:hypotaurocyamine N-phosphotransferase
KEGG reaction R03939

Equation
ATP + Hypotaurocyamine <=> ADP + N-Phosphohypotaurocyamine

Compounds
  ATP (C00002, C10H16N5O13P3)
  ADP (C00008, C10H15N5O10P2)
  Hypotaurocyamine (C02419, C3H9N3O2S)
  N-Phosphohypotaurocyamine (C03624, C3H10N3O5PS)

Substrate-product pairs
  ATP / ADP (RC00002)
  Hypotaurocyamine / N-Phosphohypotaurocyamine (RC00203)

Enzymes
  hypotaurocyamine kinase (EC 2.7.3.6)

Cross-references
  RHEA: 24011
